MNXR205776: reaction in the MetaNetX namespace

Reaction: tetracosatetraenoic acid n-6 [side 1] = tetracosatetraenoic acid n-6 [side 2]
Mass and charge balanced. Transport between compartments.
Compounds:
- tetracosatetraenoic acid n-6 (MNXM1560768; vmhM:tettet6), C24H39O2, charge -1, SMILES CCCCCCCCCCCCCCCC=CC=CC=CC=CC(=O)[O-]

The same reaction in each source database:
- VMH HMR_9751: tetracosatetraenoic acid n-6 [lysosome] => tetracosatetraenoic acid n-6 [cytosol]
- VMH TETTET6t: tetracosatetraenoic acid n-6 [extracellular] => tetracosatetraenoic acid n-6 [cytosol]
